TRNA-queuosine biosynthesis in Syntrophotalea carbinolica (strain DSM 2380 / NBRC 103641 / GraBd1) (Pelobacter carbinolicus)

Class: tRNA modification

Member: S-adenosylmethionine:tRNA ribosyltransferase-isomerase, gene queA (Pcar_1895), UniProt Q3A3C1, EC 2.4.99.17
  7-aminomethyl-7-carbaguanosine(34) in tRNA + S-adenosyl-L-methionine = epoxyqueuosine(34) in tRNA + adenine + L-methionine + 2 H(+) [RHEA:32155]
  Location: Cytoplasm
  Evidence for the pathway: by sequence model
